BETA;-ALANINE_BIOSYNTHESIS_II
Arabidopsis thaliana, PlantGSEA

beta;-alanine biosynthesis II

Collection: other

Genes (13):
AAE18, AIM1, AT1G06550, AT3G24360, AT3G60510, AT4G13360, AT4G16800, AT4G31810, CHY1, ECHIA, MFP2, PAS2, PYD4
